Organism: Homo sapiens

Regulation collected from pathway and interaction resources:
- Binding partners, no direction known: DDB1 [SPIKE; PMID 11564863]; MYC [SPIKE; PMID 12660246]; PYGO2 [SPIKE; PMID 20937768]

Intercellular roles and location: intracellular

Target: KAT2A+SAP130+SUPT3H+SUPT7L+TADA1+TADA2A+TADA3+TAF10+TAF12+TAF5L+TAF6L+TAF9+TRRAP+USP22
Identifier: complex of O75478_O75486_O75528_O75529_O94864_Q12962_Q16514_Q16594_Q92830_Q96BN2_Q9H0E3_Q9UPT9_Q9Y4A5_Q9Y6J9